Curated chemical-gene interactions, Comparative Toxicogenomics Database
Organism: Rana temporaria

Effects on cell and tissue processes:
- [Caffeine co-treated with the compound] affects cardiac muscle cell contraction, in Heart, Myocardium (PMID 6325256)
- the compound affects cardiac muscle cell contraction, in Heart, Myocardium (PMID 6325256)
- Tetracaine affects the reaction [[Caffeine co-treated with the compound] affects cardiac muscle cell contraction], in Heart, Myocardium (PMID 6325256)

Compound: Sodium Benzoate (MeSH D020160)
